Reaction: H2O + Asp-Leu <-> L-Leucine + L-Aspartate (SABIO-RK)
MetaNetX Reaction: MNXR131904

Salmonella typhimurium: succinyl-diaminopimelate desuccinylase (EC 3.5.1.18).
  H2O + Asp-Leu => L-Leucine + L-Aspartate; recombinant; pH 8, 37 °C; concentration(Mn2+) 0.001 M, concentration(Asp-Leu) 0 to 0.005 M, Km(Asp-Leu) 0.0033 M, Km(Mn2+) 0.00016 M, kcat 113 s^-1
  Asp-Leu + H2O => L-Aspartate + L-Leucine; recombinant; pH 8, 37 °C; Km(Mn2+) 0.00016 M, concentration(Mn2+) 0 to 0.001 M, concentration(Asp-Leu) 0.005 M